MNXR103314: Binding of psyllium with taurodeoxycholate in the intestinal lumen, reducing serum cholsterol levels.

Reaction: Psyllium + taurodeoxycholate = Psyllium-taurodeoxycholic acid complex
Not balanced or not checked.
Compounds:
- Psyllium (MNXM163567; biggM:psyl)
- taurodeoxycholate (MNXM9132; chebi:36261), C26H44NO6S, charge -1, SMILES C[C@H](CCC(=O)NCCS(=O)(=O)[O-])[C@H]1CC[C@H]2[C@@H]3CC[C@@H]4C[C@H](O)CC[C@]4(C)[C@H]3C[C@H](O)[C@]12C
- Psyllium-taurodeoxycholic acid complex (MNXM165093; biggM:psyltdechol)

The same reaction in each source database:
- BiGG PSYTDECHe (Binding of psyllium with taurodeoxycholate in the intestinal lumen, reducing serum cholsterol levels.): Psyllium-taurodeoxycholic acid complex = Psyllium + Taurodeoxycholate
